Organism: Dechloromonas aromatica (strain RCB)

Sub-pathway: phosphatidylethanolamine from CDP-diacylglycerol
Step 2 of 2: Phosphatidylserine decarboxylase proenzyme, gene psd (Daro_2876), UniProt Q47C25, EC 4.1.1.65
  a 1,2-diacyl-sn-glycero-3-phospho-L-serine + H(+) = a 1,2-diacyl-sn-glycero-3-phosphoethanolamine + CO2 [RHEA:20828]
  Cofactors: pyruvate
  Location: Cell membrane; Peripheral membrane protein
  Evidence for the pathway: by sequence model

Pathway: phosphatidylethanolamine biosynthesis (phospholipid metabolism) in Dechloromonas aromatica (strain RCB).
